Red-Demethylmenaquinol-Oxidoreductases (cpd29566) in ModelSEED biochemistry

Formed in:
- FeS-Proteins-Reduced + Ox-Demethylmenaquinone-Oxidoreductases <=> FeS-Proteins + Red-Demethylmenaquinol-Oxidoreductases (rxn27830)
Consumed in:
- Cytochromes-B + Red-Demethylmenaquinol-Oxidoreductases <=> Cytochromes-B-Reduced + Ox-Demethylmenaquinone-Oxidoreductases (rxn27831)